RNF121
Type: protein
Organism: Homo sapiens
Identifier: Q9H920
Protein name: E3 ubiquitin ligase RNF121

Curated causal relations that act on it:
Ub:E2 (complex: E2 conjugating enzyme, Ubiquitin) up-regulates the activity of RNF121 by ubiquitination.
  Evidence (PMID 34199813; Homo sapiens): The ubiquitination process is mediated sequentially by three classes of enzymes consisting of a Ub-activating enzyme E1, a Ub-conjugating enzyme E2, and a Ub ligase E3. Ub is first activated by E1 in an adenosine 5′-triphosphate (ATP)-dependent manner t